naringenin
Mus musculus, Comparative Toxicogenomics Database, MeSH C005273

Naringenin results in increased expression of mRNA:
- Fos, Ikbkb, Jun (PMID 28395574)
- Cyp1b1, Ugt1a1 (PMID 31621310)
- Cyp1a1 (PMID 20930378)
- Socs3 (PMID 23782265)

Naringenin results in decreased expression of protein:
- Cat, Gpx1, Sod1 (PMID 28395574)

Naringenin results in decreased expression of mRNA:
- Akt1, Mapk1 (PMID 36819991)

Naringenin binds to protein:
- Esr1, Esr2 (PMID 19913605)

Naringenin results in increased activity of protein:
- Ahr (PMID 17869316)

Naringenin results in increased expression of protein:
- Hmox1 (PMID 15316927)

Interactions in context:
- naringenin inhibits the reaction [Tetrachlorodibenzodioxin promotes the reaction [AHR protein binds to ARNT protein]] (PMID 20450880)
- naringenin inhibits the reaction [[Streptozocin co-treated with Dietary Fats co-treated with Carboxymethylcellulose Sodium] results in increased expression of ALB protein] (PMID 31063766)
- naringenin inhibits the reaction [tyloxapol results in decreased expression of ALB mRNA] (PMID 37076581)
- naringenin inhibits the reaction [Carbon Tetrachloride results in decreased activity of CAT protein] (PMID 23845967)
- naringenin promotes the reaction [beta-Naphthoflavone results in increased expression of CYP1A1 mRNA] (PMID 20930378)
- naringenin inhibits the reaction [Carbon Tetrachloride results in increased expression of HAVCR1 protein] (PMID 23845967)
- naringenin promotes the reaction [lipopolysaccharide, E coli O55-B5 results in increased expression of HMOX1 protein] (PMID 15316927)
- naringenin inhibits the reaction [Lipopolysaccharides results in increased expression of IL1B mRNA] (PMID 37880698)
- naringenin inhibits the reaction [Lipopolysaccharides results in increased expression of IL1B protein] (PMID 37880698)
- naringenin inhibits the reaction [tyloxapol results in increased expression of IL6 mRNA] (PMID 37076581)
- naringenin inhibits the reaction [Tetrachlorodibenzodioxin results in increased phosphorylation of MAPK1 protein] (PMID 20450880)
- naringenin inhibits the reaction [Tetrachlorodibenzodioxin results in increased phosphorylation of MAPK3 protein] (PMID 20450880)
- naringenin inhibits the reaction [Lipopolysaccharides results in increased expression of MMP9 mRNA] (PMID 37880698)
- naringenin inhibits the reaction [Lipopolysaccharides results in increased expression of MMP9 protein] (PMID 37880698)
- naringenin inhibits the reaction [Lipopolysaccharides results in increased phosphorylation of and results in increased degradation of NFKBIA protein] (PMID 10188978)
- Hemin promotes the reaction [naringenin inhibits the reaction [lipopolysaccharide, E coli O55-B5 results in increased expression of NOS2 protein]] (PMID 15316927)
- naringenin inhibits the reaction [lipopolysaccharide, E coli O55-B5 results in increased expression of NOS2 mRNA] (PMID 15316927)
- naringenin inhibits the reaction [lipopolysaccharide, E coli O55-B5 results in increased expression of NOS2 protein] (PMID 15316927)
- naringenin inhibits the reaction [Lipopolysaccharides results in increased expression of NOS2 mRNA] (PMID 10188978, 18274639)
- naringenin inhibits the reaction [Lipopolysaccharides results in increased expression of NOS2 protein] (PMID 12512693, 18274639)
- naringenin inhibits the reaction [[Lipopolysaccharides results in increased expression of NOS2 protein] which results in increased chemical synthesis of Nitric Oxide] (PMID 10188978)
- naringenin inhibits the reaction [[Streptozocin co-treated with Dietary Fats co-treated with Carboxymethylcellulose Sodium] results in decreased expression of PPARA protein] (PMID 31063766)
- naringenin inhibits the reaction [[Streptozocin co-treated with Dietary Fats co-treated with Carboxymethylcellulose Sodium] results in decreased expression of PPARB protein] (PMID 31063766)
- naringenin inhibits the reaction [[Streptozocin co-treated with Dietary Fats co-treated with Carboxymethylcellulose Sodium] results in decreased expression of PPARG protein] (PMID 31063766)
- naringenin inhibits the reaction [Lipopolysaccharides results in increased expression of PTGS2 mRNA] (PMID 21341175)
- naringenin inhibits the reaction [Lipopolysaccharides affects the localization of and results in increased activity of RELA protein] (PMID 18274639)
- Mefenamic Acid inhibits the reaction [SULT1A1 protein results in increased sulfation of naringenin] (PMID 11181495)
- naringenin inhibits the reaction [Carbon Tetrachloride results in increased expression of TGFB1 protein] (PMID 23845967)
- naringenin inhibits the reaction [Lipopolysaccharides results in increased expression of TNF] (PMID 18720166)
- naringenin inhibits the reaction [tyloxapol results in increased expression of TNF mRNA] (PMID 37076581)
- naringenin inhibits the reaction [tyloxapol results in increased expression of VEGFA mRNA] (PMID 37076581)

Effects on cell and tissue processes:
- naringenin inhibits the reaction [[tyloxapol affects cholesterol metabolic process] which results in decreased abundance of Cholesterol, HDL], in Serum (PMID 37076581)
- naringenin inhibits the reaction [[tyloxapol affects cholesterol metabolic process] which results in increased abundance of Cholesterol], in Serum (PMID 37076581)
- naringenin inhibits the reaction [[tyloxapol affects cholesterol metabolic process] which results in increased abundance of Cholesterol, LDL], in Serum (PMID 37076581)
- Hemin promotes the reaction [naringenin inhibits the reaction [lipopolysaccharide, E coli O55-B5 results in increased nitric oxide biosynthetic process]], in Macrophages, Cell Line, Transformed (PMID 15316927)
- naringenin inhibits the reaction [lipopolysaccharide, E coli O55-B5 results in increased nitric oxide biosynthetic process], in Macrophages, Cell Line, Tumor (PMID 15316927)
- naringenin inhibits the reaction [lipopolysaccharide, E coli O55-B5 results in increased nitric oxide biosynthetic process], in Macrophages, Cell Line, Transformed (PMID 15316927)
- naringenin inhibits the reaction [lipopolysaccharide, E coli O55-B5 results in increased nitric oxide biosynthetic process], in Peritoneum, Macrophages, Cells, Cultured (PMID 15316927)
- tin protoporphyrin IX inhibits the reaction [naringenin inhibits the reaction [lipopolysaccharide, E coli O55-B5 results in increased nitric oxide biosynthetic process]], in Macrophages, Cell Line, Transformed (PMID 15316927)
- naringenin results in increased positive regulation of apoptotic process, in Testis (PMID 28395574)
- naringenin results in increased positive regulation of reactive oxygen species biosynthetic process, in Testis (PMID 28395574)
- naringenin inhibits the reaction [Lipopolysaccharides results in increased prostaglandin biosynthetic process], in Macrophages, Cell Line (PMID 21341175)
- naringenin affects regulation of male gonad development, in Testis (PMID 28395574)
- naringenin results in decreased sperm motility, in Testis (PMID 28395574)
- naringenin inhibits the reaction [[tyloxapol affects triglyceride metabolic process] which results in increased abundance of Triglycerides], in Serum (PMID 37076581)
